Survival signals generated by PI3K and PLD that target mTOR
Phosphatidic acid signaling to mTOR: Signals for the survival of human cancer cells. David A. Foster. Biochim Biophys Acta. ;1791(9):949-955. PMC2759177, F3

Survival signals generated by PI3K and PLD that target mTOR. In the PI3K pathway, PIP3 recruits Akt and PDK1, a kinase that phosphorylates Akt at Thr308. Akt is also phosphorylated at Ser 473 by mTORC2. Phosphorylation of Akt at Ser473 elevates Akt kinase activity [] and likely impacts substrate specificity []. Akt then phosphorylates several proteins that suppress cell cycle progression – including the TSC1/2 complex, a GTPase activating protein complex that suppresses the GTPase Rheb []. Rheb has been reported to stimulate dissociation of FKBP38 from FRB domain of mTOR [], which contributes to the activation of mTORC1. Rheb was also recently reported to activate PLD1 []. PLD-generated PA competes with rapamycin to bind mTORC1 – and possibly FKBP38 – and is required for the mTOR activation of S6 kinase. PLD is also required for the activation of mTORC2, which phosphorylates Akt at Ser473. mTOR is targeted by growth factors, nutrition and energy sensing signals – indicated by different colors.

Text mining of the figure suggests these Homo sapiens genes: PTEN, PDK1, RHEB, TSC2, TSC1, BAD, MDM2, GSK3B
